Reaction: Glycerate 3-phosphate + beta-L-2',3'-Dideoxy-3'-thiacytidine-triphosphate <-> Glycerate 1,3-bisphosphate + beta-L-2',3'-Dideoxy-3'-thiacytidine-diphosphate (SABIO-RK)

Homo sapiens: phosphoglycerate kinase (EC 2.7.2.3), PGK1 (P00558). Source: Phosphorylation of pyrimidine L-deoxynucleoside analog diphosphates. Kinetics of phosphorylation and dephosphorylation of nucleoside analog diphosphates and triphosphates by 3-phosphoglycerate kinase (PMID 12080078).
  - Glycerate 1,3-bisphosphate + beta-L-2',3'-Dideoxy-3'-thiacytidine-diphosphate => beta-L-2',3'-Dideoxy-3'-thiacytidine-triphosphate + Glycerate 3-phosphate; tissue Hep-G2 cell; rate law Michaelis-Menten; recombinant; pH 7.5, 37 °C; Km(beta-L-2',3'-Dideoxy-3'-thiacytidine-diphosphate) 0.0003251 ± 1.64e-05 M, kcat 1.3 ± 0.07 s^-1, concentration(Glycerate 1,3-bisphosphate) 0.004 M
  - beta-L-2',3'-Dideoxy-3'-thiacytidine-triphosphate + Glycerate 3-phosphate => beta-L-2',3'-Dideoxy-3'-thiacytidine-diphosphate + Glycerate 1,3-bisphosphate; tissue Hep-G2 cell; rate law Michaelis-Menten; recombinant; pH 7.5, 37 °C; kcat 0.005 ± 0.0001667 s^-1, concentration(Glycerate 3-phosphate) 0.004 M, Km(beta-L-2',3'-Dideoxy-3'-thiacytidine-triphosphate) 7.43e-05 ± 5.9e-06 M
  - beta-L-2',3'-Dideoxy-3'-thiacytidine-diphosphate + Glycerate 1,3-bisphosphate => Glycerate 3-phosphate + beta-L-2',3'-Dideoxy-3'-thiacytidine-triphosphate; tissue Hep-G2 cell; kcat 3.4 ± 0.6 s^-1, Km(beta-L-2',3'-Dideoxy-3'-thiacytidine-diphosphate) 0.0003296 ± 8.86e-05 M, concentration(Glycerate 1,3-bisphosphate) 0.004 M
  - Glycerate 3-phosphate + beta-L-2',3'-Dideoxy-3'-thiacytidine-triphosphate => Glycerate 1,3-bisphosphate + beta-L-2',3'-Dideoxy-3'-thiacytidine-diphosphate; tissue Hep-G2 cell; kcat 0.005 ± 0.0001667 s^-1, Km(beta-L-2',3'-Dideoxy-3'-thiacytidine-triphosphate) 0.000125 ± 1.43e-05 M, concentration(Glycerate 3-phosphate) 0.004 M